centrosomal protein CEP76
KEGG ortholog K16457
Symbol: CEP76

Functional classification
  KEGG Orthology (KO) > Brite Hierarchies > Protein families: genetic information processing > Chromosome and associated proteins
  Chromosome and associated proteins > Eukaryotic type > Centrosome formation proteins > Centriole proteins
  Chromosome and associated proteins > Eukaryotic type > Centrosome formation proteins > Centrosome duplication proteins > Regulators of centriole replication

Genes in model organisms
  Homo sapiens (human): CEP76
  Mus musculus (house mouse): Cep76
  Rattus norvegicus (rat): Cep76
  Danio rerio (zebrafish): cep76

References
  Tsang WY et al. Cep76, a centrosomal protein that specifically restrains centriole reduplication. Dev Cell 16:649-60 (2009) doi:10.1016/j.devcel.2009.03.004
